Organism: Homo sapiens
Source: UbiBrowser, known E3 ligase substrates

Substrates (1):
- RIGI (RNA sensor RIG-I): PMID 31881323

E3 family: RING
E3 ubiquitin ligase: RNF122 (ring finger protein 122)
